MNXR124018: Autoinducer-2 ABC transporter

Reaction: H(+) [side 1] + (2R,4S)-2-methyltetrahydrofuran-2,3,3,4-tetrol [side 1] + ADP [side 1] + phosphate [side 1] = (2R,4S)-2-methyltetrahydrofuran-2,3,3,4-tetrol [side 2] + ATP [side 1] + H2O [side 1]
Mass and charge balanced. Transport between compartments.
Compounds:
- H(+) (MNXM1; mnx:PROTON), H, charge 1, SMILES [H+]
- (2R,4S)-2-methyltetrahydrofuran-2,3,3,4-tetrol (MNXM30887; chebi:44800), C5H10O5, charge 0, SMILES C[C@@]1(O)OC[C@H](O)C1(O)O
- ADP (MNXM40333; chebi:456216), C10H12N5O10P2, charge -3, SMILES NC1=NC=NC2=C1N=CN2[C@@H]1O[C@H](COP(=O)([O-])OP(=O)([O-])[O-])[C@@H](O)[C@H]1O
- phosphate (MNXM9; chebi:43474), HO4P, charge -2, SMILES [H]OP(=O)([O-])[O-]
- ATP (MNXM3; chebi:30616), C10H12N5O13P3, charge -4, SMILES NC1=NC=NC2=C1N=CN2[C@@H]1O[C@H](COP(=O)([O-])OP(=O)([O-])OP(=O)([O-])[O-])[C@@H](O)[C@H]1O
- H2O (WATER; mnx:WATER), H2O, charge 0, SMILES [H]O[H]
EC numbers: 7.6.2.13 (ABC-type autoinducer-2 transporter); 7.6.2.l

The same reaction in each source database:
- BiGG AI2abcpp (Autoinducer-2 ABC transporter): ADP C10H12N5O10P2 [cytosol] + H+ [cytosol] + (2R,4S)-2-methyl-2,3,3,4-tetrahydroxytetrahydrofuran [cytosol] + Phosphate [cytosol] = ATP C10H12N5O13P3 [cytosol] + H2O H2O [cytosol] + (2R,4S)-2-methyl-2,3,3,4-tetrahydroxytetrahydrofuran [periplasm]
- MetaCyc TRANS-RXN0-454: (2R,4S)-2-methyl-2,3,3,4-tetrahydroxytetrahydrofuran [outside] + ATP [inside] + H2O [inside] => (2R,4S)-2-methyl-2,3,3,4-tetrahydroxytetrahydrofuran [inside] + ADP [inside] + phosphate [inside] + H+ [inside]
- ModelSEED rxn29186 (TRANS-RXN0-454.cp): H2O [inside] + ATP [inside] + (2R,4S)-2-methyl-2,3,3,4-tetrahydroxytetrahydrofuran [outside] = ADP [inside] + Phosphate [inside] + H+ [inside] + (2R,4S)-2-methyl-2,3,3,4-tetrahydroxytetrahydrofuran [inside]
